UMP biosynthesis via de novo pathway in Streptococcus thermophilus (strain CNRZ 1066)

Class: Pyrimidine metabolism

Sub-pathway: (S)-dihydroorotate from bicarbonate
Step 1 of 3: Carbamoyl phosphate synthase large chain, gene carB (str0527), UniProt Q5M0W9, EC 6.3.4.16, 6.3.5.5
  hydrogencarbonate + L-glutamine + 2 ATP + H2O = carbamoyl phosphate + L-glutamate + 2 ADP + phosphate + 2 H(+) [RHEA:18633]
  hydrogencarbonate + NH4(+) + 2 ATP = carbamoyl phosphate + 2 ADP + phosphate + 2 H(+) [RHEA:18029]
  Cofactors: Mg(2+), Mn(2+)
  Function: Large subunit of the glutamine-dependent carbamoyl phosphate synthetase (CPSase). CPSase catalyzes the formation of carbamoyl phosphate from the ammonia moiety of glutamine, carbonate, and phosphate donated by ATP, constituting the first step of 2 biosynthetic pathways, one leading to arginine and/or urea and the other to pyrimidine nucleotides. The large subunit (synthetase) binds the substrates ammonia (free or transferred from glutamine from the small subunit), hydrogencarbonate and ATP and carries out an ATP-coupled ligase reaction, activating hydrogencarbonate by forming carboxy phosphate which reacts with ammonia to form carbamoyl phosphate.
  Evidence for the pathway: by sequence model
Step 2 of 3: Aspartate carbamoyltransferase catalytic subunit, gene pyrB (str0525), UniProt Q5M0X1, EC 2.1.3.2
  carbamoyl phosphate + L-aspartate = N-carbamoyl-L-aspartate + phosphate + H(+) [RHEA:20013]
  Function: Catalyzes the condensation of carbamoyl phosphate and aspartate to form carbamoyl aspartate and inorganic phosphate, the committed step in the de novo pyrimidine nucleotide biosynthesis pathway.
  Evidence for the pathway: by sequence model
Step 3 of 3: Dihydroorotase, gene pyrC (str1054), UniProt Q5LZQ6, EC 3.5.2.3
  (S)-dihydroorotate + H2O = N-carbamoyl-L-aspartate + H(+) [RHEA:24296]
  Cofactors: Zn(2+)
  Function: Catalyzes the reversible cyclization of carbamoyl aspartate to dihydroorotate.
  Evidence for the pathway: by sequence model

Sub-pathway: UMP from orotate
Step 1 of 2: Orotate phosphoribosyltransferase, gene pyrE (str0968), UniProt Q5LZW8, EC 2.4.2.10
  orotidine 5'-phosphate + diphosphate = orotate + 5-phospho-alpha-D-ribose 1-diphosphate [RHEA:10380]
  Cofactors: Mg(2+)
  Function: Catalyzes the transfer of a ribosyl phosphate group from 5-phosphoribose 1-diphosphate to orotate, leading to the formation of orotidine monophosphate (OMP).
  Evidence for the pathway: by sequence model
Step 2 of 2: Orotidine 5'-phosphate decarboxylase, gene pyrF (str0967), UniProt Q5LZW9, EC 4.1.1.23
  orotidine 5'-phosphate + H(+) = UMP + CO2 [RHEA:11596]
  Function: Catalyzes the decarboxylation of orotidine 5'-monophosphate (OMP) to uridine 5'-monophosphate (UMP).
  Evidence for the pathway: by sequence model
